MNXR99733: Fucosyltransferase 3 (galactoside 3(4)-L-fucosyltransferase, Lewis blood group included) 1

Reaction: GDP (MNXM1103285) + Lea glycolipid (MNXM8834) = Lc4Cer (MNXM1103928) + GDP-L-fucose (MNXM1364175)
Not balanced or not checked.
Compounds:
- GDP (MNXM1103285; chebi:58189), C10H12N5O11P2, charge -3, SMILES NC1=NC2=C(N=CN2[C@@H]2O[C@H](COP(=O)([O-])OP(=O)([O-])[O-])[C@@H](O)[C@H]2O)C(=O)N1
- Lea glycolipid (MNXM8834; biggM:fuc14galacglcgalgluside_hs)
- Lc4Cer (MNXM1103928; biggM:galacglcgalgluside_hs), C45H79N2O23*, charge 0, SMILES [*]C(=O)N[C@@H](CO[C@@H]1O[C@H](CO)[C@@H](O[C@@H]2O[C@H](CO)[C@H](O)[C@H](O[C@@H]3O[C@H](CO)[C@@H](O)[C@H](O[C@@H]4O[C@H](CO)[C@H](O)[C@H](O)[C@H]4O)[C@H]3NC(C)=O)[C@H]2O)[C@H](O)[C@H]1O)[C@H](O)/C=C/CCCCCCCCCCCCC
- GDP-L-fucose (MNXM1364175; chebi:17009), C16H25N5O15P2, charge 0, SMILES C[C@@H]1OC(OP(=O)(O)OP(=O)(O)OC[C@H]2O[C@@H](N3C=NC4=C3N=C(N)NC4=O)[C@H](O)[C@@H]2O)[C@@H](O)[C@H](O)[C@@H]1O

The same reaction in each source database:
- BiGG FUT31g (Fucosyltransferase 3 (galactoside 3(4)-L-fucosyltransferase, Lewis blood group included) 1): GDP C10H12N5O11P2 + H+ + Lea glycolipid = Lc4Cer + GDP-L-fucose
